Pathway figure: Presentation and integration of multiple signals that modulate oligodendrocyte lineage progression and myelination
Paper: Presentation and integration of multiple signals that modulate oligodendrocyte lineage progression and myelination. Christopher D. Fekete, et al. Front Cell Neurosci. 2022;16:1041853. PMC9701731, F1
Automatic matches of the figure's words to Homo sapiens gene names (unchecked): NF1, OLIG2, SOX10, PDGFRA, OLIG1, BDNF
Automatic matches of the figure's words to Mus musculus gene names (unchecked): Nf1, ras, Olig2, Sox10, Pdgfra, Olig1, Bdnf

Caption: Lineage progression from an NPC to a myelinating OL and examples of key signaling pathways at each stage. (A): NPC. OPCs are specified from NPCs in the ventricular and subventricular zones. Reduction in NF1 leading to enhanced activation of Ras-Mapk-Erk1/2 pathway shifts the fate of NPCs to an OPC fate and suppresses the neuronal fate. Committed OPCs upregulate Olig2 and Sox10 which in turn turns on Pdgfra transcription. (B): OPC. OPC proliferation is dependent on PDGFRα and is mediated by PI-3K activating Akt and not through Mapk activating Erk1/2. (C): NFOL. In NFOLs, PI-3K activating Akt is primarily responsible for their terminal differentiation, survival, and initiation of myelination, possibly via the transcription factor FoxO1. HDAC1/2 activity, Myrf, and upregulation of Sox10, and Nkx2.2 are also critical for terminal differentiation. (D): mOL. In myelinating OLs (mOLs), activation of the Ras-Erk1/2 pathway is critical for maintaining myelination. NF1, neurofibromin; RTK, receptor tyrosine kinase; Erk1/2-P, phosphorylated Erk1/2; PDGF, platelet-derived growth factor; PDGFRα, platelet-derived growth factor receptor alpha; PI-3K, phosphatidyl inositol-3-kinase; P-Akt, phospho-Akt; BDNF, brain-derived neurotrophic factor; NFOL, newly formed OLs; HDAC1/2, histone deacetylase 1 and 2; Myrf, myelin regulatory factor; NRG, neuregulin.
